Reaction: H2O2 + (E)-coniferol = (E)-coniferaldehyde + 2 H2O
Mass and charge balanced.

The same reaction in each source database:
- SABIO-RK: H2O2 + Coniferyl alcohol = 2 H2O + Coniferaldehyde

Names: peroxidase
EC numbers: 1.11.1.7 (peroxidase)
Source identifiers: SABIO-RK 6781
MetaNetX MNXR132945
